Pathway: L-tyrosine biosynthesis
Organism: Saccharomyces cerevisiae (strain ATCC 204508 / S288c) (Baker's yeast)

Class: Amino-acid biosynthesis

Sub-pathway: (4-hydroxyphenyl)pyruvate from prephenate (NADP(+) route)
Step 1 of 1: Prephenate dehydrogenase [NADP(+)], gene TYR1 (YBR166C), UniProt P20049, EC 1.3.1.13
  prephenate + NADP(+) = 3-(4-hydroxyphenyl)pyruvate + CO2 + NADPH [RHEA:21640]

Sub-pathway: L-tyrosine from (4-hydroxyphenyl)pyruvate
Step 1 of 1: Aromatic/aminoadipate aminotransferase 1, gene ARO8 (YGL202W), UniProt P53090, EC 2.6.1.39, 2.6.1.57
  an aromatic L-alpha-amino acid + 2-oxoglutarate = an aromatic oxo-acid + L-glutamate [RHEA:17533] PMID:9491082
  an aromatic L-alpha-amino acid + 4-methylsulfanyl-2-oxobutanoate = an aromatic oxo-acid + L-methionine [RHEA:47800] PMID:9491082
  L-2-aminoadipate + 2-oxoglutarate = 2-oxoadipate + L-glutamate [RHEA:12601] PMID:9491082
  Cofactors: pyridoxal 5'-phosphate
  Location: Cytoplasm
  Function: General aromatic amino acid transaminase involved in several otherwise unrelated metabolic pathways. Responsible for phenylalanine and tyrosine biosynthesis. Active with glutamate, phenylalanine, tyrosine and tryptophan as amino donors and with phenylpyruvate, hydroxyphenylpyruvate, 2-oxoglutarate and pyruvate as amino acceptors. Also active with methionine, alpha-aminoadipate and leucine as amino donors when phenylpyruvate is the amino acceptor and in the reverse reactions with the corresponding oxo acids and phenylalanine as amino donor. Catalyzes the formation of methionine from 2-keto-4-methylthiobutyrate (KMTB) in the methionine salvage pathway primarily using aromatic amino acids (tyrosine, phenylalanine and tryptophan) as the amino donors. Catalyzes the formation of alpha-aminoadipate from alpha-ketoadipate in the lysine biosyntheic pathway.
  Evidence for the pathway: experimental (PMID:9491082)
